L-fucose degradation: steps and enzymes across species

Class: Carbohydrate degradation. Curated in 66 organisms.

Members:
- L-fucose dehydrogenase (EC 1.1.1.122), 4 proteins: L-fucose + NAD(+) = L-fucono-1,5-lactone + NADH + H(+); D-arabinose + NAD(+) = D-arabinono-1,5-lactone + NADH + H(+); L-galactose + NAD(+) = L-galactono-1,5-lactone + NADH + H(+)
- Lactaldehyde reductase (EC 1.1.1.77), 2 proteins: (R)-propane-1,2-diol + NAD(+) = (R)-lactaldehyde + NADH + H(+); (S)-propane-1,2-diol + NAD(+) = (S)-lactaldehyde + NADH + H(+)
- Lactaldehyde dehydrogenase (EC 1.2.1.22, 1.2.1.21), 1 protein: (S)-lactaldehyde + NAD(+) + H2O = (S)-lactate + NADH + 2 H(+); glycolaldehyde + NAD(+) + H2O = glycolate + NADH + 2 H(+)
- L-fucono-1,5-lactonase (EC 3.1.1.120), 1 protein: L-fucono-1,5-lactone + H2O = L-fuconate + H(+); L-fucono-1,4-lactone + H2O = L-fuconate + H(+); D-arabinono-1,4-lactone + H2O = D-arabinonate + H(+); L-xylono-1,4-lactone + H2O = L-xylonate + H(+); L-galactono-1,4-lactone + H2O = L-galactonate + H(+)
- L-fucose dehydrogenase (EC 1.1.1.435), 1 protein: beta-L-fucose + NADP(+) = L-fucono-1,5-lactone + NADPH + H(+); D-arabinose + NADP(+) = D-arabinono-1,5-lactone + NADPH + H(+)
- 2-dehydro-3-deoxy-L-fuconate 4-dehydrogenase (EC 1.1.1.434), 1 protein: 2-dehydro-3-deoxy-L-fuconate + NAD(+) = 2,4-didehydro-3-deoxy-L-rhamnonate + NADH + H(+); 2-dehydro-3-deoxy-D-arabinonate + NAD(+) = 5-hydroxy-2,4-dioxopentanoate + NADH + H(+)

Sub-pathway: L-lactaldehyde and glycerone phosphate from L-fucose
Step 1 of 3:
- L-fucose isomerase (EC 5.3.1.25), 59 proteins: L-fucose = L-fuculose
- L-fucose isomerase (EC 5.3.1.25, 5.3.1.3), 1 protein: L-fucose = L-fuculose; D-arabinose = D-ribulose; L-xylopyranose = L-xylulose
Step 2 of 3:
- L-fuculokinase (EC 2.7.1.51), 4 proteins: L-fuculose + ATP = L-fuculose 1-phosphate + ADP + H(+)
- L-fuculokinase (EC 2.7.1.51, 2.7.1.-), 1 protein: L-fuculose + ATP = L-fuculose 1-phosphate + ADP + H(+); D-ribulose + ATP = D-ribulose 1-phosphate + ADP + H(+)
Step 3 of 3:
- L-fuculose phosphate aldolase (EC 4.1.2.17), 4 proteins: L-fuculose 1-phosphate = (S)-lactaldehyde + dihydroxyacetone phosphate
- L-fuculose phosphate aldolase (EC 4.1.2.17, 4.1.2.-), 1 protein: L-fuculose 1-phosphate = (S)-lactaldehyde + dihydroxyacetone phosphate; D-ribulose 1-phosphate = glycolaldehyde + dihydroxyacetone phosphate
